Candidate Homo sapiens genes, from OCR of the figure and alias matching: PIK3R1, PIK3R2, ARHGEF7, CBFA2T2, PPP1R13B, PPP1R12C, KRAS, HRAS, NRAS, MAP2K7, MAP2K1, MAP2K2, PIK3CA, CUX1, SART3, PIK3CB, PIK3CD, PIK3CG, PIK3R3, PIK3R4, PIK3R5, PIK3R6, ADA2, PTEN, PDK1, PDPK1, AKT1, AKT2, AKT3, MTOR, RPTOR, CSNK1E

Caption: Overview of PI3K/AKT/mTOR target drugs along the PI3K pathway in oncology. PI3K inhibitors can be subclassified into pan PI3K, isoform-specific inhibitors and dual PI3K/mTOR inhibitors. Isoform-specific PI3K inhibitors can be sub-classified into PI3Kβ, PI3Kδ, PI3Kα, and PI3Kδ inhibitors. Created with BioRender.com
Paper: Molecular Targeting of the Phosphoinositide-3-Protein Kinase (PI3K) Pathway across Various Cancers. Khine S. Shan, et al. Int J Mol Sci. 2024 Feb;25(4). PMC10888452, F2
Pathway figure: PI3K/AKT/mTOR target drugs along the PI3K pathway in oncology
